POMT1: pathway-derived functional interactions
Reactome functional interaction network. Organism: Homo sapiens.

- POMT1 acts on [catalysis] DAG1.
- POMT1 is functionally linked, without direction, to [same complex] POMT2.